Signaling events regulated by Ret tyrosine kinase

Organism: Homo sapiens
Source: NCI-Nature Pathway Interaction Database ret_pathway

Outcomes:
- lamellipodium assembly: activators (+): RAC1/GTP {active, form 1}
- JNK cascade: activators (+): Jun {active, O-phospho-L-serine at 63, O-phospho-L-serine at 73}
- MAPKKK cascade: activators (+): HRAS/GTP {active}
- MAPKKK cascade: activators (+): RET9/GFRalpha1/GDNF/Shank3/Grb2
- activation of MAPKK activity: activators (+): RET9/GFRalpha1/GDNF/FRS2/SHP2/Grb2
- activation of MAPKK activity: activators (+): RET51/GFRalpha1/GDNF/FRS2/SHP2/Grb2
- tube development: activators (+): RET9/GFRalpha1/GDNF/Shank3
- tube development: activators (+): RET9/GFRalpha1/GDNF/Shank3/Grb2
- neurite development: activators (+): Erk1-2-active (MAPK3) {active}
- neurite development: activators (+): RET51/GFRalpha1/GDNF/Dok6

Steps (the source gives no order; links and order are inferred where one step's product is used by another):

Step 1: Complex assembly
Equation: 2 GFRalpha1/GDNF + 2 RET51 => RET51/GFRalpha1/GDNF {form 2}
Where:
  GFRalpha1/GDNF = complex of GDNF, GFRalpha1 (GFRA1)
  RET51/GFRalpha1/GDNF {form 2} = complex of 2 GDNF, 2 RET51 {active, O4'-phospho-L-tyrosine at 806, O4'-phospho-L-tyrosine at 809, O4'-phospho-L-tyrosine at 900, O4'-phospho-L-tyrosine at 905, O4'-phospho-L-tyrosine at 981, O4'-phospho-L-tyrosine at 1015, O4'-phospho-L-tyrosine at 1062, O4'-phospho-L-tyrosine at 1090, O4'-phospho-L-tyrosine at 1096}, 2 GFRalpha1 (GFRA1)
Evidence (PubMed): 2181380, 7478523, 12063395
Leads to: step 19, step 22, step 7, step 23, step 2, step 24, step 25, step 26, step 13, step 21, step 10

Step 2: Complex assembly
Equation: RET51/GFRalpha1/GDNF {form 2} + p62DOK (DOK1) => RET51/GFRalpha1/GDNF/DOK1
Where:
  RET51/GFRalpha1/GDNF/DOK1 = complex of p62DOK (DOK1) {O4'-phospho-L-tyrosine}, 2 GDNF, 2 RET51 {active, O4'-phospho-L-tyrosine at 806, O4'-phospho-L-tyrosine at 809, O4'-phospho-L-tyrosine at 900, O4'-phospho-L-tyrosine at 905, O4'-phospho-L-tyrosine at 981, O4'-phospho-L-tyrosine at 1015, O4'-phospho-L-tyrosine at 1062, O4'-phospho-L-tyrosine at 1090, O4'-phospho-L-tyrosine at 1096}, 2 GFRalpha1 (GFRA1)
Evidence (PubMed): 14607833, 10448070, 12087092
Leads to: step 6, step 3

Step 3: Complex assembly
Equation: NCK1 + RET51/GFRalpha1/GDNF/DOK1 + RasGAP (RASA1) => RET51/GFRalpha1/GDNF/DOK/RasGAP/NCK
Where:
  RET51/GFRalpha1/GDNF/DOK/RasGAP/NCK = complex of p62DOK (DOK1) {O4'-phospho-L-tyrosine}, 2 GDNF, 2 RET51 {active, O4'-phospho-L-tyrosine at 806, O4'-phospho-L-tyrosine at 809, O4'-phospho-L-tyrosine at 900, O4'-phospho-L-tyrosine at 905, O4'-phospho-L-tyrosine at 981, O4'-phospho-L-tyrosine at 1015, O4'-phospho-L-tyrosine at 1062, O4'-phospho-L-tyrosine at 1090, O4'-phospho-L-tyrosine at 1096}, RasGAP (RASA1), NCK1, 2 GFRalpha1 (GFRA1)
Evidence (PubMed): 10448070, 11470823, 12087092
Leads to: step 6, step 4

Step 4
Equation: Jnk1 (MAPK8) => Jnk1 (MAPK8) {active, O-phospho-L-threonine at 183, O4'-phospho-L-tyrosine at 185}
Enzyme or catalyst: RET51/GFRalpha1/GDNF/DOK/RasGAP/NCK
Evidence (PubMed): 12087092
Leads to: step 5

Step 5
Equation: Jun => Jun {active, O-phospho-L-serine at 63, O-phospho-L-serine at 73}
Compartment: nucleus
Enzyme or catalyst: Jnk1 (MAPK8) {active, O-phospho-L-threonine at 183, O4'-phospho-L-tyrosine at 185}
Evidence (PubMed): 12087092
Leads to: JNK cascade

Step 6
Equation: HRAS/GDP {inactive} => HRAS/GTP {active}
Enzyme or catalyst: RET51/GFRalpha1/GDNF/DOK1
Inhibitors (-): RET51/GFRalpha1/GDNF/DOK/RasGAP/NCK
Where:
  HRAS/GDP {inactive} = complex of GDP, HRAS
  HRAS/GTP {active} = complex of HRAS, GTP
Evidence (PubMed): 12087092
Leads to: MAPKKK cascade

Step 7: Transport
Equation: RET51/GFRalpha1/GDNF {form 2} => RET51/GFRalpha1/GDNF {form 2} [membrane raft]
Leads to: step 8

Step 8: Complex assembly
Equation: RET51/GFRalpha1/GDNF {form 2} [membrane raft] + Frs2 => RET51/GFRalpha1/GDNF/FRS2 [membrane raft]
Where:
  RET51/GFRalpha1/GDNF/FRS2 = complex of 2 GDNF, 2 RET51 {active, O4'-phospho-L-tyrosine at 806, O4'-phospho-L-tyrosine at 809, O4'-phospho-L-tyrosine at 900, O4'-phospho-L-tyrosine at 905, O4'-phospho-L-tyrosine at 981, O4'-phospho-L-tyrosine at 1015, O4'-phospho-L-tyrosine at 1062, O4'-phospho-L-tyrosine at 1090, O4'-phospho-L-tyrosine at 1096}, Frs2 {O4'-phospho-L-tyrosine}, 2 GFRalpha1 (GFRA1)
Evidence (PubMed): 11360177, 11390647
Leads to: step 9

Step 9: Complex assembly
Equation: RET51/GFRalpha1/GDNF/FRS2 [membrane raft] + SHP2 (PTPN11) [cytoplasm] + Grb2 => RET51/GFRalpha1/GDNF/FRS2/SHP2/Grb2 [membrane raft]
Where:
  RET51/GFRalpha1/GDNF/FRS2/SHP2/Grb2 = complex of 2 GDNF, 2 RET51 {active, O4'-phospho-L-tyrosine at 806, O4'-phospho-L-tyrosine at 809, O4'-phospho-L-tyrosine at 900, O4'-phospho-L-tyrosine at 905, O4'-phospho-L-tyrosine at 981, O4'-phospho-L-tyrosine at 1015, O4'-phospho-L-tyrosine at 1062, O4'-phospho-L-tyrosine at 1090, O4'-phospho-L-tyrosine at 1096}, Frs2 {O4'-phospho-L-tyrosine}, SHP2 (PTPN11), 2 GFRalpha1 (GFRA1), Grb2
Evidence (PubMed): 9632781, 11360177
Leads to: activation of MAPKK activity

Step 10: Complex assembly
Equation: RET51/GFRalpha1/GDNF {form 2} + Dok4 => RET51/GFRalpha1/GDNF/Dok4
Where:
  RET51/GFRalpha1/GDNF/Dok4 = complex of 2 GDNF, 2 RET51 {active, O4'-phospho-L-tyrosine at 806, O4'-phospho-L-tyrosine at 809, O4'-phospho-L-tyrosine at 900, O4'-phospho-L-tyrosine at 905, O4'-phospho-L-tyrosine at 981, O4'-phospho-L-tyrosine at 1015, O4'-phospho-L-tyrosine at 1062, O4'-phospho-L-tyrosine at 1090, O4'-phospho-L-tyrosine at 1096}, 2 GFRalpha1 (GFRA1), Dok4
Evidence (PubMed): 16820412, 11470823
Leads to: step 11

Step 11
Equation: RAP1A/GDP {inactive} => RAP1A/GTP {active}
Enzyme or catalyst: RET51/GFRalpha1/GDNF/Dok4
Where:
  RAP1A/GDP {inactive} = complex of RAP1A, GDP
  RAP1A/GTP {active} = complex of RAP1A, GTP
Evidence (PubMed): 16820412
Leads to: step 12

Step 12
Equation: Erk1-2 => Erk1-2-active (MAPK3) {active}
Enzyme or catalyst: RAP1A/GTP {active}
Where:
  Erk1-2 = any of Erk1 (MAPK3), Erk2 (MAPK1)
  Erk1-2-active (MAPK3) {active} = any of Erk1 (MAPK3) {active, O-phospho-L-threonine at 201, O4'-phospho-L-tyrosine at 203}, Erk2 (MAPK1) {active, O-phospho-L-threonine at 182, O4'-phospho-L-tyrosine at 184}
Evidence (PubMed): 16820412
Leads to: neurite development

Step 13: Complex assembly
Equation: RET51/GFRalpha1/GDNF {form 2} + IRS1 + SHC (SHC1) [cytoplasm] => RET51/GFRalpha1/GDNF/SHC + RET51/GFRalpha1/GDNF/IRS1
Where:
  RET51/GFRalpha1/GDNF/SHC = complex of 2 GDNF, SHC (SHC1), 2 RET51 {active, O4'-phospho-L-tyrosine at 806, O4'-phospho-L-tyrosine at 809, O4'-phospho-L-tyrosine at 900, O4'-phospho-L-tyrosine at 905, O4'-phospho-L-tyrosine at 981, O4'-phospho-L-tyrosine at 1015, O4'-phospho-L-tyrosine at 1062, O4'-phospho-L-tyrosine at 1090, O4'-phospho-L-tyrosine at 1096}, 2 GFRalpha1 (GFRA1)
  RET51/GFRalpha1/GDNF/IRS1 = complex of IRS1 {O4'-phospho-L-tyrosine}, 2 GDNF, 2 RET51 {active, O4'-phospho-L-tyrosine at 806, O4'-phospho-L-tyrosine at 809, O4'-phospho-L-tyrosine at 900, O4'-phospho-L-tyrosine at 905, O4'-phospho-L-tyrosine at 981, O4'-phospho-L-tyrosine at 1015, O4'-phospho-L-tyrosine at 1062, O4'-phospho-L-tyrosine at 1090, O4'-phospho-L-tyrosine at 1096}, 2 GFRalpha1 (GFRA1)
Evidence (PubMed): 9047384, 11313948, 9047383, 11000521
Leads to: step 14, step 18, step 16

Step 14: Complex assembly
Equation: RET51/GFRalpha1/GDNF/SHC + GAB1 [cytoplasm] + Grb2 => RET51/GFRalpha1/GDNF/SHC/GAB1/Grb2
Where:
  RET51/GFRalpha1/GDNF/SHC/GAB1/Grb2 = complex of SHC (SHC1), 2 GDNF, GAB1, 2 RET51 {active, O4'-phospho-L-tyrosine at 806, O4'-phospho-L-tyrosine at 809, O4'-phospho-L-tyrosine at 900, O4'-phospho-L-tyrosine at 905, O4'-phospho-L-tyrosine at 981, O4'-phospho-L-tyrosine at 1015, O4'-phospho-L-tyrosine at 1062, O4'-phospho-L-tyrosine at 1090, O4'-phospho-L-tyrosine at 1096}, 2 GFRalpha1 (GFRA1), Grb2
Evidence (PubMed): 11002419
Leads to: step 15

Step 15
Equation: PI3K {form 2} => PI3K {active, form 1}
Compartment: plasma membrane
Enzyme or catalyst: IRS2 {active, O4'-phospho-L-tyrosine} | RET51/GFRalpha1/GDNF/SHC/GAB1/Grb2
Where:
  PI3K {form 2} = complex of P110-alpha (PIK3CA), PIK3R1
  PI3K {active, form 1} = complex of P110-alpha (PIK3CA), PIK3R1
Evidence (PubMed): 11002419, 11000521, 15351743

Step 16: Complex assembly
Equation: RET51/GFRalpha1/GDNF/SHC + SOS1 [cytoplasm] + Grb2 => RET51/GFRalpha1/GDNF/SHC/Grb2/SOS1
Where:
  RET51/GFRalpha1/GDNF/SHC/Grb2/SOS1 = complex of Grb2, SHC (SHC1), 2 GDNF, 2 RET51 {active, O4'-phospho-L-tyrosine at 806, O4'-phospho-L-tyrosine at 809, O4'-phospho-L-tyrosine at 900, O4'-phospho-L-tyrosine at 905, O4'-phospho-L-tyrosine at 981, O4'-phospho-L-tyrosine at 1015, O4'-phospho-L-tyrosine at 1062, O4'-phospho-L-tyrosine at 1090, O4'-phospho-L-tyrosine at 1096}, 2 GFRalpha1 (GFRA1), SOS1
Evidence (PubMed): 11002419, 8570170
Leads to: step 17

Step 17
Equation: CREB1 => CREB1 {active}
Enzyme or catalyst: RET51/GFRalpha1/GDNF/SHC/Grb2/SOS1
Evidence (PubMed): 11002419

Step 18
Equation: PI3K {form 2} => PI3K {active, form 1}
Compartment: plasma membrane
Enzyme or catalyst: RET51/GFRalpha1/GDNF/IRS1
Evidence (PubMed): 11313948

Step 19
Equation: RET51/GFRalpha1/GDNF {form 2} => RET51/GFRalpha1/GDNF {form 1}
Enzyme or catalyst: PKA (PRKACA)
Where:
  RET51/GFRalpha1/GDNF {form 1} = complex of 2 GDNF, 2 RET51 {active, O-phospho-L-serine at 696, O4'-phospho-L-tyrosine at 806, O4'-phospho-L-tyrosine at 809, O4'-phospho-L-tyrosine at 900, O4'-phospho-L-tyrosine at 905, O4'-phospho-L-tyrosine at 981, O4'-phospho-L-tyrosine at 1015, O4'-phospho-L-tyrosine at 1062, O4'-phospho-L-tyrosine at 1090, O4'-phospho-L-tyrosine at 1096}, 2 GFRalpha1 (GFRA1)
Evidence (PubMed): 15966897, 17050626, 11886862
Leads to: step 20

Step 20
Equation: PI3K {form 2} => PI3K {active, form 1}
Compartment: plasma membrane
Enzyme or catalyst: RET51/GFRalpha1/GDNF {form 1}
Evidence (PubMed): 11886862

Step 21: Complex assembly
Equation: RET51/GFRalpha1/GDNF {form 2} + Dok6 => RET51/GFRalpha1/GDNF/Dok6
Enzyme or catalyst: Src {active, O4'-phospho-L-tyrosine at 419} [plasma membrane]
Where:
  RET51/GFRalpha1/GDNF/Dok6 = complex of 2 GDNF, 2 RET51 {active, O4'-phospho-L-tyrosine at 806, O4'-phospho-L-tyrosine at 809, O4'-phospho-L-tyrosine at 900, O4'-phospho-L-tyrosine at 905, O4'-phospho-L-tyrosine at 981, O4'-phospho-L-tyrosine at 1015, O4'-phospho-L-tyrosine at 1062, O4'-phospho-L-tyrosine at 1090, O4'-phospho-L-tyrosine at 1096}, Dok6 {O4'-phospho-L-tyrosine}, 2 GFRalpha1 (GFRA1)
Evidence (PubMed): 15286081
Leads to: neurite development

Step 22
Equation: FAK (PTK2) => FAK (PTK2) {active, O4'-phospho-L-tyrosine at 576, O4'-phospho-L-tyrosine at 861, O4'-phospho-L-tyrosine at 925}
Enzyme or catalyst: RHOA {active} | RET51/GFRalpha1/GDNF {form 2}
Evidence (PubMed): 16153436, 15657578, 10208419

Step 23: Complex assembly
Equation: RET51/GFRalpha1/GDNF {form 2} + GRB10 [plasma membrane] + GRB7 => RET51/GFRalpha1/GDNF/GRB10 + RET51/GFRalpha1/GDNF/Grb7
Where:
  RET51/GFRalpha1/GDNF/GRB10 = complex of 2 GDNF, 2 RET51 {active, O4'-phospho-L-tyrosine at 806, O4'-phospho-L-tyrosine at 809, O4'-phospho-L-tyrosine at 900, O4'-phospho-L-tyrosine at 905, O4'-phospho-L-tyrosine at 981, O4'-phospho-L-tyrosine at 1015, O4'-phospho-L-tyrosine at 1062, O4'-phospho-L-tyrosine at 1090, O4'-phospho-L-tyrosine at 1096}, GRB10, 2 GFRalpha1 (GFRA1)
  RET51/GFRalpha1/GDNF/Grb7 = complex of 2 GDNF, 2 RET51 {active, O4'-phospho-L-tyrosine at 806, O4'-phospho-L-tyrosine at 809, O4'-phospho-L-tyrosine at 900, O4'-phospho-L-tyrosine at 905, O4'-phospho-L-tyrosine at 981, O4'-phospho-L-tyrosine at 1015, O4'-phospho-L-tyrosine at 1062, O4'-phospho-L-tyrosine at 1090, O4'-phospho-L-tyrosine at 1096}, 2 GFRalpha1 (GFRA1), GRB7 {O4'-phospho-L-tyrosine}
Evidence (PubMed): 8631863, 7665556

Step 24: Complex assembly
Equation: RET51/GFRalpha1/GDNF {form 2} + Dok5 => RET51/GFRalpha1/GDNF/Dok5
Where:
  RET51/GFRalpha1/GDNF/Dok5 = complex of Dok5, 2 GDNF, 2 RET51 {active, O4'-phospho-L-tyrosine at 806, O4'-phospho-L-tyrosine at 809, O4'-phospho-L-tyrosine at 900, O4'-phospho-L-tyrosine at 905, O4'-phospho-L-tyrosine at 981, O4'-phospho-L-tyrosine at 1015, O4'-phospho-L-tyrosine at 1062, O4'-phospho-L-tyrosine at 1090, O4'-phospho-L-tyrosine at 1096}, 2 GFRalpha1 (GFRA1)
Evidence (PubMed): 11470823

Step 25: Complex assembly
Equation: PKC alpha (PRKCA) + RET51/GFRalpha1/GDNF {form 2} => RET51/GFRalpha1/GDNF/PKC alpha
Where:
  RET51/GFRalpha1/GDNF/PKC alpha = complex of 2 RET51 {inactive}, 2 GDNF, PKC alpha (PRKCA) {active}, 2 GFRalpha1 (GFRA1)
Evidence (PubMed): 12771945

Step 26
Equation: Crk/p130 Cas/Paxillin {form 2} => Crk/p130 Cas/Paxillin {active}
Enzyme or catalyst: RET51/GFRalpha1/GDNF {form 2} | PI3K {active, form 1} [plasma membrane]
Where:
  Crk/p130 Cas/Paxillin {form 2} = complex of p130 CAS (BCAR1) {O4'-phospho-L-tyrosine}, paxillin (PXN), Crk
  Crk/p130 Cas/Paxillin {active} = complex of p130 CAS (BCAR1) {O4'-phospho-L-tyrosine}, paxillin (PXN) {O4'-phospho-L-tyrosine}, Crk {O4'-phospho-L-tyrosine}
Evidence (PubMed): 10208419

Step 27: Complex assembly
Equation: 2 GFRalpha1/GDNF + 2 RET9 => RET9/GFRalpha1/GDNF
Where:
  RET9/GFRalpha1/GDNF = complex of 2 RET9 {active}, 2 GDNF, 2 GFRalpha1 (GFRA1)
Evidence (PubMed): 8674117, 16227613
Leads to: step 36, step 31, step 28, step 34

Step 28: Transport
Equation: RET9/GFRalpha1/GDNF => RET9/GFRalpha1/GDNF [membrane raft]
Leads to: step 29

Step 29: Complex assembly
Equation: RET9/GFRalpha1/GDNF [membrane raft] + Frs2 => RET9/GFRalpha1/GDNF/FRS2 [membrane raft]
Where:
  RET9/GFRalpha1/GDNF/FRS2 = complex of 2 RET9 {active}, 2 GDNF, Frs2 {O4'-phospho-L-tyrosine}, 2 GFRalpha1 (GFRA1)
Evidence (PubMed): 11360177, 11390647
Leads to: step 30

Step 30: Complex assembly
Equation: RET9/GFRalpha1/GDNF/FRS2 [membrane raft] + SHP2 (PTPN11) [cytoplasm] + Grb2 => RET9/GFRalpha1/GDNF/FRS2/SHP2/Grb2 [membrane raft]
Where:
  RET9/GFRalpha1/GDNF/FRS2/SHP2/Grb2 = complex of 2 RET9 {active}, 2 GDNF, Frs2 {O4'-phospho-L-tyrosine}, SHP2 (PTPN11), 2 GFRalpha1 (GFRA1), Grb2
Evidence (PubMed): 11360177
Leads to: activation of MAPKK activity

Step 31: Complex assembly
Equation: Shank3 + RET9/GFRalpha1/GDNF => RET9/GFRalpha1/GDNF/Shank3
Where:
  RET9/GFRalpha1/GDNF/Shank3 = complex of 2 RET9 {active}, Shank3, 2 GDNF, 2 GFRalpha1 (GFRA1)
Evidence (PubMed): 15569713
Leads to: step 32, tube development

Step 32: Complex assembly
Equation: RET9/GFRalpha1/GDNF/Shank3 + Grb2 => RET9/GFRalpha1/GDNF/Shank3/Grb2
Where:
  RET9/GFRalpha1/GDNF/Shank3/Grb2 = complex of 2 RET9 {active}, Shank3, 2 GDNF, 2 GFRalpha1 (GFRA1), Grb2
Evidence (PubMed): 15569713
Leads to: step 33, tube development, MAPKKK cascade

Step 33
Equation: PI3K {form 2} => PI3K {active, form 1}
Compartment: plasma membrane
Enzyme or catalyst: RET9/GFRalpha1/GDNF/Shank3/Grb2
Evidence (PubMed): 15569713

Step 34: Complex assembly
Equation: IRS1 + SHC (SHC1) [cytoplasm] + RET9/GFRalpha1/GDNF => RET9/GFRalpha1/GDNF/IRS1 + RET9/GFRalpha1/GDNF/SHC {form 1}
Where:
  RET9/GFRalpha1/GDNF/IRS1 = complex of 2 RET9 {active}, IRS1 {O4'-phospho-L-tyrosine}, 2 GDNF, 2 GFRalpha1 (GFRA1)
  RET9/GFRalpha1/GDNF/SHC {form 1} = complex of 2 RET9 {active}, 2 GDNF, SHC (SHC1) {O4'-phospho-L-tyrosine}, 2 GFRalpha1 (GFRA1)
Evidence (PubMed): 9047384, 11313948, 9047383, 11000521
Leads to: step 35

Step 35
Equation: PI3K {form 2} => PI3K {active, form 1}
Compartment: plasma membrane
Enzyme or catalyst: RET9/GFRalpha1/GDNF/IRS1
Evidence (PubMed): 11313948

Step 36: Complex assembly
Equation: Enigma (PDLIM7) + RET9/GFRalpha1/GDNF => RET9/GFRalpha1/GDNF/Enigma
Where:
  RET9/GFRalpha1/GDNF/Enigma = complex of 2 RET9 {active}, 2 GDNF, Enigma (PDLIM7), 2 GFRalpha1 (GFRA1)
Evidence (PubMed): 8662982, 12176011

Step 37
Equation: RAC1/GDP {inactive, form 1} => RAC1/GTP {active, form 1}
Enzyme or catalyst: PI3K {active, form 1} [plasma membrane]
Where:
  RAC1/GDP {inactive, form 1} = complex of Rac1, GDP
  RAC1/GTP {active, form 1} = complex of Rac1, GTP
Evidence (PubMed): 17050626, 15351743
Leads to: JNK cascade, lamellipodium assembly

Step 38: Complex assembly
Equation: RET9/GFRalpha1/GDNF/SHC {form 2} + SOS1 [cytoplasm] + Grb2 => RET9/GFRalpha1/GDNF/SHC/Grb2/SOS1
Where:
  RET9/GFRalpha1/GDNF/SHC {form 2} = complex of 2 RET9 {active}, 2 GDNF, SHC (SHC1), 2 GFRalpha1 (GFRA1)
  RET9/GFRalpha1/GDNF/SHC/Grb2/SOS1 = complex of Grb2, 2 RET9 {active}, SHC (SHC1), 2 GDNF, 2 GFRalpha1 (GFRA1), SOS1
Evidence (PubMed): 11002419, 8570170
Leads to: step 39

Step 39
Equation: CREB1 => CREB1 {active}
Enzyme or catalyst: RET9/GFRalpha1/GDNF/SHC/Grb2/SOS1
Evidence (PubMed): 11002419

Step 40: Complex assembly
Equation: RET9/GFRalpha1/GDNF/SHC {form 2} + GAB1 [cytoplasm] + Grb2 => RET9/GFRalpha1/GDNF/SHC/GAB1/Grb2
Where:
  RET9/GFRalpha1/GDNF/SHC/GAB1/Grb2 = complex of 2 RET9 {active}, SHC (SHC1), 2 GDNF, GAB1, 2 GFRalpha1 (GFRA1), Grb2
Evidence (PubMed): 11002419
Leads to: step 41

Step 41
Equation: PI3K {form 2} => PI3K {active, form 1}
Compartment: plasma membrane
Enzyme or catalyst: RET9/GFRalpha1/GDNF/SHC/GAB1/Grb2 | IRS2 {active, O4'-phospho-L-tyrosine}
Evidence (PubMed): 11002419, 11000521, 15351743

Step 42: Complex assembly
Inputs: PI3K {active, form 1}
Compartment: plasma membrane
Evidence (PubMed): 11002419

Members (39): BCAR1, CREB1, CRK, DOK1, DOK4, DOK5, DOK6, FRS2, GAB1, GDNF, GFRA1, GRB10, GRB2, GRB7, HRAS, IRS1, IRS2, JUN, MAPK1, MAPK3, MAPK8, NCK1, PDLIM7, PIK3CA, PIK3R1, PRKACA, PRKCA, PTK2, PTPN11, PXN, RAC1, RAP1A, RASA1, RET, RHOA, SHANK3, SHC1, SOS1, SRC